Pathway: (R)-pantothenate biosynthesis
Organism: Idiomarina loihiensis (strain ATCC BAA-735 / DSM 15497 / L2-TR)

Class: Cofactor biosynthesis

Sub-pathway: (R)-pantoate from 3-methyl-2-oxobutanoate
Step 1 of 2: 3-methyl-2-oxobutanoate hydroxymethyltransferase, gene panB (IL2254), UniProt Q5QVR5, EC 2.1.2.11
  (6R)-5,10-methylene-5,6,7,8-tetrahydrofolate + 3-methyl-2-oxobutanoate + H2O = 2-dehydropantoate + (6S)-5,6,7,8-tetrahydrofolate [RHEA:11824]
  Cofactors: Mg(2+)
  Location: Cytoplasm
  Evidence for the pathway: by sequence model

Sub-pathway: (R)-pantothenate from (R)-pantoate and beta-alanine
Step 1 of 1: Pantothenate synthetase, gene panC (IL2255), UniProt Q5QVR4, EC 6.3.2.1
  (R)-pantoate + beta-alanine + ATP = (R)-pantothenate + AMP + diphosphate + H(+) [RHEA:10912]
  Location: Cytoplasm
  Evidence for the pathway: by sequence model
